Organism: Mus musculus
Source: TRRUST v2
Content: regulatory links found by sentence-based text mining and checked by hand

Repressed targets (1):
- Th (tyrosine hydroxylase): PMID 17457889

Transcription factor: Npas1 (neuronal PAS domain protein 1)
